MNXR156002: Formation of Dopamine

Reaction: H(+) (MNXM1) + tyramine (MNXM603) + O2 (MNXM735438) + NADPH (MNXM738702) = dopamine (MNXM205) + NADP(+) (MNXM5) + H2O (WATER)
Mass and charge balanced.
Compounds:
- H(+) (MNXM1; mnx:PROTON), H, charge 1, SMILES [H+]
- tyramine (MNXM603; chebi:327995), C8H12NO, charge 1, SMILES [NH3+]CCC1=CC=C(O)C=C1
- O2 (MNXM735438; chebi:15379), O2, charge 0, SMILES O=O
- NADPH (MNXM738702; chebi:57783), C21H26N7O17P3, charge -4, SMILES NC(=O)C1=CN([C@@H]2O[C@H](COP(=O)([O-])OP(=O)([O-])OC[C@H]3O[C@@H](N4C=NC5=C4N=CN=C5N)[C@H](OP(=O)([O-])[O-])[C@@H]3O)[C@@H](O)[C@H]2O)C=CC1
- dopamine (MNXM205; chebi:59905), C8H12NO2, charge 1, SMILES [NH3+]CCC1=CC=C(O)C(O)=C1
- NADP(+) (MNXM5; chebi:58349), C21H25N7O17P3, charge -3, SMILES NC(=O)C1=CC=C[N+]([C@@H]2O[C@H](COP(=O)([O-])OP(=O)([O-])OC[C@H]3O[C@@H](N4C=NC5=C4N=CN=C5N)[C@H](OP(=O)([O-])[O-])[C@@H]3O)[C@@H](O)[C@H]2O)=C1
- H2O (WATER; mnx:WATER), H2O, charge 0, SMILES [H]O[H]

The same reaction in each source database:
- BiGG DOPAc (Formation of Dopamine): H2O H2O + Nicotinamide adenine dinucleotide phosphate + Dopamine = H+ + Nicotinamide adenine dinucleotide phosphate - reduced + O2 O2 + Tyramine
- VMH DOPAc: O2 + h + Nicotinamide adenine dinucleotide phosphate - reduced + Tyramine => Water + Nicotinamide adenine dinucleotide phosphate + Dopamine
